Pathway figure: A model for plant Pi signaling involving PHO2, miR399, and PHR1
Paper: PHO2, MicroRNA399, and PHR1 Define a Phosphate-Signaling Pathway in Plants. Rajendra Bari, et al. Plant Physiol. 2006 Jul;141(3):988-999. PMC1489890, F7

Caption: A model for plant Pi signaling involving PHO2, miR399, and PHR1. Expression of a subset of phosphate starvation-induced (PSI) genes, including the Pi transporter genes Pht1;8 and Pht1;9, is regulated through the UBC protein PHO2. Expression of PHO2 is regulated by miR399 species, which in turn require PHR1 for induction. PHR1 is also important for PHO2-independent expression of other PSI genes, and SIZ1-dependent sumoylation might be required for PHR1 activity. Other parts of the transcriptional response of plants to Pi deprivation might be PHR1 independent (dashed arrows). The inset illustrates the hypothesis that miR399 might serve as a mobile signal allowing coordinated responses to Pi stress between different parts of the plant.
